GYP1 (SGD:S000005596)
GO-CAM causal activity model. Organism: Saccharomyces cerevisiae S288C.

Annotated activities:
- GYP1 has GTPase activator activity [mutant phenotype: PMID 10508155]
- GYP1 acts in vesicle-mediated transport [direct assay: PMID 11118206]
Other statements:
- GYP1 (located in Golgi apparatus) [direct assay: PMID 11359917]
- GYP1 (located in mitochondrion) [high throughput direct assay: PMID 14576278]